Model of mevalonate and Hippo pathways regulating YAP-controlled RHAMM transcription and cancer cell motility
Interplay of mevalonate and Hippo pathways regulates RHAMM transcription via YAP to modulate breast cancer cell motility. Zhongyuan Wang, et al. Proc Natl Acad Sci U S A. 2014 Jan 7;111(1):E89-E98. PMC3890879, Fig. 8

Model of mevalonate and Hippo pathways regulating YAP-controlled RHAMM transcription and cancer cell motility. Mevalonate pathway regulates activity of YAP, the downstream effector of Hippo pathway, which activates transcription of RHAMM that is required for ERK activation and cancer cell migration and invasion. YAP/TEAD activates RHAMM transcription by binding to RHAMM promoter at two specific TEAD-binding sites. Mevalonate pathway promotes and simvastatin inhibits YAP activity, and consequently RHAMM transcription, ERK activation, and cancer metastasis, via modulating YAP phosphorylation and nuclear-cytoplasmic distribution. The regulation of YAP-mediated RHAMM transcription and cancer metastasis depends on geranylgeranylation, Rho GTPase activity, and actin cytoskeleton assembly, but not the canonical MST/LATS cascade.

Text mining of the figure suggests these Homo sapiens genes: RHOA, MST1, LATS1, LATS2
